MNXR133222: serine O-acetyltransferase

Reaction: propanoyl-CoA + L-serine = O-Propionyl-L-serine + CoA
Mass and charge balanced.
EC numbers: 2.3.1.30 (serine O-acetyltransferase)

The same reaction in each source database:
- SABIO-RK 7141: L-Serine + Propanoyl-CoA = Coenzyme A + O-Propionyl-L-serine
